MW167
Rattus norvegicus, Comparative Toxicogenomics Database, MeSH C432344

Interactions in context:
- MW167 inhibits the reaction [Lipopolysaccharides results in increased secretion of IL1B protein] (PMID 37671635)
- SD 1029 inhibits the reaction [MW167 inhibits the reaction [Lipopolysaccharides results in increased secretion of IL1B protein]] (PMID 37671635)
- MW167 inhibits the reaction [Lipopolysaccharides results in increased secretion of NOS2 protein] (PMID 37671635)
- SD 1029 inhibits the reaction [MW167 inhibits the reaction [Lipopolysaccharides results in increased secretion of NOS2 protein]] (PMID 37671635)
- MW167 inhibits the reaction [Lipopolysaccharides results in increased secretion of NPPB protein] (PMID 37671635)
- SD 1029 inhibits the reaction [MW167 inhibits the reaction [Lipopolysaccharides results in increased secretion of NPPB protein]] (PMID 37671635)
- MW167 inhibits the reaction [Lipopolysaccharides results in increased secretion of PTGS2 protein] (PMID 37671635)
- SD 1029 inhibits the reaction [MW167 inhibits the reaction [Lipopolysaccharides results in increased secretion of PTGS2 protein]] (PMID 37671635)
- MW167 inhibits the reaction [Lipopolysaccharides results in increased secretion of TNF protein] (PMID 37671635)
- SD 1029 inhibits the reaction [MW167 inhibits the reaction [Lipopolysaccharides results in increased secretion of TNF protein]] (PMID 37671635)
- MW167 inhibits the reaction [Lipopolysaccharides results in increased secretion of TNNI3 protein] (PMID 37671635)
- SD 1029 inhibits the reaction [MW167 inhibits the reaction [Lipopolysaccharides results in increased secretion of TNNI3 protein]] (PMID 37671635)

Effects on cell and tissue processes:
- MW167 inhibits the reaction [Lipopolysaccharides results in decreased cellular metabolic process], in Embryo, Mammalian, Myocardium, Cell Line (PMID 37671635)
- SD 1029 inhibits the reaction [MW167 inhibits the reaction [Lipopolysaccharides results in decreased cellular metabolic process]], in Embryo, Mammalian, Myocardium, Cell Line (PMID 37671635)
- MW167 inhibits the reaction [[Lipopolysaccharides results in increased nitric oxide transport] which results in increased secretion of Nitric Oxide], in Embryo, Mammalian, Myocardium, Cell Line, Extracellular Fluid (PMID 37671635)
- SD 1029 inhibits the reaction [MW167 inhibits the reaction [[Lipopolysaccharides results in increased nitric oxide transport] which results in increased secretion of Nitric Oxide]], in Embryo, Mammalian, Myocardium, Cell Line, Extracellular Fluid (PMID 37671635)
